A/G-specific adenine glycosylase (mutY, b2961, UniProt P17802)

Organism: Escherichia coli K-12 MG1655
EC: 3.2.2.31
General function: base-excision repair
Specific function: Adenine glycosylase active on G-A mispairs. MutY also corrects error-prone DNA synthesis past GO lesions which are due to the oxidatively damaged form of guanine: 7,8-dihydro-8-oxoguanine (8-oxo-dGTP).

Gene Ontology
Function: 4 iron, 4 sulfur cluster binding; base-excision repair; DNA binding; DNA N-glycosylase activity; hydrolase activity; metal ion binding